MNXR194344: reaction in the MetaNetX namespace

Reaction: 2 H(+) + 4-hydroxychlorothalonil + chloride = chlorothalonil + H2O
Mass and charge balanced.

The same reaction in each source database:
- Rhea 65016: chlorothalonil + H2O = 4-hydroxychlorothalonil + chloride + 2 H(+)
